A KEGG ortholog group

## Functional classification
- KEGG Orthology (KO) > Brite Hierarchies > Protein families: genetic information processing > Ribosome biogenesis
- Ribosome biogenesis > Eukaryotic type > Pre-60S particles > Other pre-60S particles

Name of this ortholog: ribosome production factor 1
KEGG ortholog K14846
Symbol: RPF1

## Genes in model organisms
- Homo sapiens (human): RPF1
- Mus musculus (house mouse): Rpf1
- Drosophila melanogaster (fruit fly): CG6712
- Caenorhabditis elegans (nematode): F44G4.1
- Saccharomyces cerevisiae (budding yeast): RPF1
- Arabidopsis thaliana (thale cress): MEE49
- Rattus norvegicus (rat): Rpf1
- Danio rerio (zebrafish): rpf1
- Schizosaccharomyces pombe (fission yeast): rpf1
- Oryza sativa japonica (Japanese rice): 4340048

## Cross-references
- COG: COG2136

## References
- Wehner KA and Baserga SJ. The sigma(70)-like motif: a eukaryotic RNA binding domain unique to a superfamily of proteins required for ribosome biogenesis. Mol Cell 9:329-39 (2002) doi:10.1016/S1097-2765(02)00438-0
